MNXR143368: Sink dna

Reaction: DNA [side 1] = DNA [side 2]
Mass and charge balanced. Transport between compartments.
Compounds:
- DNA (MNXM634; keggC:C00039), C15H25O13P2*3, charge 0, SMILES [*][C@H]1C[C@H](OP(=O)(O)OC[C@H]2O[C@@H]([*])C[C@@H]2OP(=O)(O)OC[C@H]2O[C@@H]([*])C[C@@H]2O)[C@@H](CO)O1

The same reaction in each source database:
- BiGG SK_dna_c (Sink dna): DNA [model boundary] = DNA [cytosol]
- ModelSEED rxn39170 (TrnRxn_cpd11461): DNA [inside] = DNA [outside]
